probable transcriptional regulator (PA4145)

Organism: Pseudomonas aeruginosa PAO1
Location: Cytoplasmic
General function: regulation of transcription, DNA-templated
Specific function: sequence-specific DNA binding transcription factor activity

Gene Ontology:
Function: sequence-specific DNA binding transcription factor activity
Process: regulation of transcription, DNA-templated